RSL1D1: innate immunity interactions
Curated in InnateDB. Organism: Homo sapiens.

- EED interacts with RSL1D1 (physical association). anti bait coimmunoprecipitation, epithelial cell, prostate gland, PMID 24457600; affinity chromatography technology, PMID 24457600
- RNF2 interacts with RSL1D1 (physical association). anti bait coimmunoprecipitation, epithelial cell, prostate gland, PMID 24457600; affinity chromatography technology, PMID 24457600
- SUZ12 interacts with RSL1D1 (physical association). anti bait coimmunoprecipitation, epithelial cell, prostate gland, PMID 24457600; affinity chromatography technology, PMID 24457600
- ZC3H3 interacts with RSL1D1 (physical association). anti bait coimmunoprecipitation, epithelial cell, embryonic kidney cell line, PMID 26186194